# RALF23
Organism: Arabidopsis thaliana
Protein name: Rapid alkalinization factor 23

Receptors in cell-cell communication lists:
- FEI1 (LRR receptor-like serine/threonine-protein kinase FEI 1): listed by PlantPhoneDB; from STRING
- FER (Receptor-like protein kinase FERONIA): listed by PlantPhoneDB; from STRING; from literature
- HERK1 (Receptor-like protein kinase HERK 1): listed by PlantPhoneDB; from STRING
- HERK2: listed by PlantPhoneDB; from STRING